An enzyme

## Reaction
(1) ATP + adenosylcobyric acid + (R)-1-aminopropan-2-yl phosphate = ADP + phosphate + adenosylcobinamide phosphate
(2) ATP + adenosylcobyric acid + (R)-1-aminopropan-2-ol = ADP + phosphate + adenosylcobinamide

## Reactions in KEGG
Adenosyl cobyrinate hexaamide + D-1-Aminopropan-2-ol O-phosphate + ATP <=> Adenosyl cobinamide phosphate + ADP + Orthophosphate (R06529)
ATP + Adenosyl cobyrinate hexaamide + (R)-1-Aminopropan-2-ol <=> ADP + Orthophosphate + Adenosyl cobinamide (R07302)

## Substrates
ATP; adenosylcobyric acid; (R)-1-aminopropan-2-yl phosphate; (R)-1-aminopropan-2-ol

## Products
ADP; phosphate; adenosylcobinamide phosphate; adenosylcobinamide

## Pathways
Porphyrin metabolism (map00860)
Metabolic pathways (map01100)

The enzyme described above: adenosylcobinamide-phosphate synthase
EC 6.3.1.10
Class: Ligases > Forming carbon-nitrogen bonds > Acid-D-ammonia (or amine) ligases (amide synthases)
Systematic name: adenosylcobyric acid:(R)-1-aminopropan-2-yl phosphate ligase (ADP-forming)
Also called: CbiB

## Comment
One of the substrates for this reaction, (R)-1-aminopropan-2-yl phosphate, is produced by CobD (EC 4.1.1.81, threonine-phosphate decarboxylase).

## Orthologs
adenosylcobinamide-phosphate synthase (cbiB, cobD, K02227)

## History
EC 6.3.1.10 created 2004

## References
Cheong CG et al. Three-dimensional structure of the L-threonine-O-3-phosphate decarboxylase (CobD) enzyme from Salmonella enterica. Biochemistry 41:4798-808 (2002) PMID:11939774
Warren MJ et al. The biosynthesis of adenosylcobalamin (vitamin B12). Nat Prod Rep 19:390-412 (2002) PMID:12195810
